Pathway figure: Signaling pathways regulating the HAG
Paper: Plant-derived extracts or compounds for Helicobacter-associated gastritis: a systematic review of their anti-Helicobacter activity and anti-inflammatory effect in animal experiments. Danni Chen, et al. Chin Med. 2025;20(NA). PMC12013188, F14
Automatic matches of the figure's words to Homo sapiens gene names (unchecked): TLR4, NOD1, MYD88, NLRP3, HBEGF, ADAM17, TRAF6, EGFR, MMP10, IK, KEAP1, BAX, STAT3, TNF

Caption: Signaling pathways regulating the HAG. (Created in BioRender. https://BioRender.com/m32b229. Agreement number: RT27ZDTNZS.)LPS, peptidoglycan, VacA, and CagA are bacterial fragments from Helicobacter, and these fragments cause the release of multiple factors that take part in inflammation, apoptosis, overproliferation, and tumors through different signaling pathways including NF-κB, JAK/STAT3, MAPK, TLR4/MyD88, PI3K/AKT, NLRP3/Caspase-1, and NRF2/HO-1. ROS, reactive oxygen species; IL-6R, interleukin 6 receptor; gp130, glycoprotein 130; JAK, janus kinase; STAT3, signal transducer and activator of transcription 3; PI3K, phosphoinositide 3-kinase; AKT, protein kinase B; TLR4, toll-like receptor 4; MyD88, myeloid differentiation primary response gene 88; TRAF6, tumor necrosis factor receptor-associated factor 6; IKK, IκB kinase; IκBα, inhibitor of kappa B; NLRP3, NOD-, LRR- and pyrin domain-containing protein 3; ASC, apoptosis associated speck-like protein containing a CARD; AP-1, activator protein 1; Keap1, kelch-like ECH-associated protein 1; NRF2, nuclear factor erythroid-2-related factor 2; HO-1, heme oxygenase-1; MKK, mitogen-activated protein kinase kinase; MEK, mitogen-activated extracellular signal-regulated kinase; MAPKK, MAP Kinase Kinase; MAPK, mitogen-activated protein kinase; ERK1/2, extracellular signal-regulated kinase 1/2; JNK, jun N-terminal kinase; LPS, lipopolysaccharides; CagA, cytotoxin-associated gene A protein; VacA, vacuolating cytotoxin A; NOD1, nucleotide-binding oligomerization domain-containing protein 1; HB-EGF, heparin-binding epidermal growth factor-like growth factor; ADAM17, a disintegrin and metalloproteinase 17; EGFR, epidermal growth factor receptor; MMP10, matrix metalloproteinase 10; Apaf-1, apoptotic protease activating factor-1; IL-1β, interleukin-1β; IL-6, interleukin-6; IL-8, interleukin-8; IL-17, interleukin-17; TNF-α, tumor necrosis factor α; IFN-γ, interferon γ; iNOS, inducible nitric oxide synthase; NO, nitric oxide; COX-2, cyclooxygenase-2; PGE2, prostaglandin E2
